# thiamin diphosphate biosynthesis III (Staphylococcus) (PWY-6907)

Organism: Pseudomonas aeruginosa PAO1
Source: PAMDB

## Proteins
Thiamine-phosphate pyrophosphorylase (thiE, PA3976); probable acid phosphatase (PA0190)

## Metabolites
ATP; thiamin+diphosphate; AMP; H2O; thiamin; phosphate; H+; 4-amino-2-methyl-5-diphosphomethylpyrimidine; 2-(2-carboxy-4-methylthiazol-5-yl)ethyl+phosphate; thiamin+phosphate; CO2; diphosphate